# acs-3, Protein ACS-3 (Caenorhabditis elegans)

Lipid-related gene in the LIPID MAPS Proteome Database (LMP008262). Gene ID 178677. UniProt O44560.

Synonyms: CELE_T08B1.6
Domains: AMP-binding, conserved site; AMP-dependent synthetase/ligase